Synthetic pathway for the preparaion of compounds 2–9
Synthesis and Antimicrobial Activities of Some New 1,2,4-Triazole Derivatives. Hakan Bektaş, et al. Molecules. 2010 Apr;15(4):2427-2438. PMC6257194, SF1
